One subsystem of iCHOv1, a genome-scale metabolic model of Cricetulus griseus: 46 reactions and 41 genes.

1. Adenosylmethionine decarboxylase, EC 4.1.1.50
   S-Adenosyl-L-methionine + H+ => S-Adenosylmethioninamine + CO2  (cytosol)
   Genes: Amd1

2. Arginine decarboxylase, mitochondrial, EC 4.1.1.19
   L-Arginine + H+ => Agmatine + CO2  (mitochondria)

3. Agmatinase (m), EC 3.5.3.11
   Agmatine + H2O => Putrescine + Urea  (mitochondria)
   Genes: Agmat

4. D-arginine oxidase, perixosomal, EC 1.4.3.3
   D-Arginine + H2O + O2 => 2-Oxoarginine + Hydrogen peroxide + Ammonium  (peroxisome/glyoxysome)
   Genes: Dao

5. D-ornithine oxidase, perixosomal, EC 1.4.3.3
   H2O + O2 + D-Ornithine => 5-Amino-2-oxopentanoate + Hydrogen peroxide + Ammonium  (peroxisome/glyoxysome)
   Genes: Dao

6. D-proline oxidase, perixosomal, EC 1.4.3.3
   O2 + D-Proline => 1-Pyrroline-2-carboxylate + Hydrogen peroxide + H+  (peroxisome/glyoxysome)
   Genes: Dao

7. L-glutamate 5-semialdehyde dehydratase (spontaneous)
   L-Glutamate 5-semialdehyde <=> 1-Pyrroline-5-carboxylate + H2O + H+  (cytosol)
   Genes: none (spontaneous)

8. Pyrroline-5-carboxylate reductase, EC 1.5.1.2
   1-Pyrroline-5-carboxylate + 2 H+ + NADPH => NADP+ + L-Proline  (cytosol)
   Genes: Pycr3

9. Proline oxidase  L proline  NAD, EC 1.5.1.2, 1.5.99.8
   NAD+ + L-Proline => 1-Pyrroline-5-carboxylate + 2 H+ + NADH  (cytosol)
   Genes: Prodh2

10. Proline dehydrogenase, EC 1.5.-.-, 1.5.99.8
   FAD + L-Proline => 1-Pyrroline-5-carboxylate + FADH2 + H+  (cytosol)

11. L glutamate 5 semialdehyde dehydratase  reversible  mitochondrial
   L-Glutamate 5-semialdehyde <=> 1-Pyrroline-5-carboxylate + H2O + H+  (mitochondria)
   Genes: none (spontaneous)

12. Pyrroline-5-carboxylate reductase, mitochondria, EC 1.5.1.2
   1-Pyrroline-5-carboxylate + 2 H+ + NADPH => NADP+ + L-Proline  (mitochondria)
   Genes: Pycr1

13. Proline oxidase  NAD   mitochondrial, EC 1.5.1.2, 1.5.99.8
   NAD+ + L-Proline => 1-Pyrroline-5-carboxylate + 2 H+ + NADH  (mitochondria)
   Genes: Prodh or Prodh2

14. Pyrroline-5-carboxylate reductase (m), EC 1.5.1.2, 1.5.99.8
   1-Pyrroline-5-carboxylate + 2 H+ + NADH => NAD+ + L-Proline  (mitochondria)
   Genes: Pycr1

15. Proline dehydrogenase (m), EC 1.5.-.-, 1.5.99.8
   FAD + L-Proline => 1-Pyrroline-5-carboxylate + FADH2 + H+  (mitochondria)
   Genes: Prodh or Prodh2

16. L hydroxyproline dehydrogenase  NAD   mitochondrial, EC 1.5.1.2, 1.5.1.12
   Trans 4 Hydroxy L proline + NAD+ <=> L 1 Pyrroline 3 hydroxy 5 carboxylate + 2 H+ + NADH  (mitochondria)
   Genes: Pycr1 or Pycr2

17. L hydroxyproline dehydrogenase  NADP   mitochondrial, EC 1.5.1.2, 1.5.1.12
   Trans 4 Hydroxy L proline + NADP+ <=> L 1 Pyrroline 3 hydroxy 5 carboxylate + 2 H+ + NADPH  (mitochondria)
   Genes: Pycr1 or Pycr2

18. L 1 pyrroline 3 hydroxy 5 carboxylate dehydrogenase, EC 1.5.1.12, 1.2.1.88
   L 1 Pyrroline 3 hydroxy 5 carboxylate + 2 H2O + NAD+ => L erythro 4 Hydroxyglutamate + H+ + NADH  (mitochondria)
   Genes: Aldh4a1

19. L 4 hydroxyglutamate semialdehyde dehydrogenase  mitochondrial, EC 1.2.1.88
   L 4 Hydroxyglutamate semialdehyde + H2O + NAD+ <=> L erythro 4 Hydroxyglutamate + 2 H+ + NADH  (mitochondria)
   Genes: Aldh4a1

20. L-erythro-4-Hydroxyglutamate:2-oxoglutarate aminotransferase 2, mitochondrial
   L erythro 4 Hydroxyglutamate + Oxaloacetate => 4 Hydroxy 2 oxoglutarate + L-Aspartate  (mitochondria)
   Genes: Got2

21. 2-dehydro-3-deoxy-phosphogluconate aldolase, mitochondrial, EC 4.1.3.16, 4.1.3.42
   4 Hydroxy 2 oxoglutarate <=> Glyoxylate + Pyruvate  (mitochondria)
   Genes: Hoga1

22. L erythro 4 Hydroxyglutamate2 oxoglutarate aminotransferase  mitochondrial, EC 2.6.1.23
   2-Oxoglutarate + L erythro 4 Hydroxyglutamate => 4 Hydroxy 2 oxoglutarate + L-Glutamate  (mitochondria)
   Genes: Got2

23. L-1-Pyrroline-3-hydroxy-5-carboxylate:NADP+ oxidoreductase Arginine and proline metabolism EC:1.5.1.12, EC 1.2.1.88
   L 1 Pyrroline 3 hydroxy 5 carboxylate + 2 H2O + NADP+ <=> L erythro 4 Hydroxyglutamate + H+ + NADPH  (mitochondria)

24. L 1 Pyrroline 3 hydroxy 5 carboxylate spontaneous conversion to L 4 Hydroxyglutamate semialdehyde  mitochondrial
   L 1 Pyrroline 3 hydroxy 5 carboxylate + H2O + H+ <=> L 4 Hydroxyglutamate semialdehyde  (mitochondria)
   Genes: none (spontaneous)

25. 5  methylthioadenosine phosphorylase, EC 2.4.2.28
   5-Methylthioadenosine + Phosphate => 5-Methylthio-5-deoxy-D-ribose 1-phosphate + Adenine  (cytosol)
   Genes: Mtap

26. 5-methylthioribose-1-phosphate isomerase, EC 5.3.1.23
   5-Methylthio-5-deoxy-D-ribose 1-phosphate <=> 5-Methylthio-5-deoxy-D-ribulose 1-phosphate  (cytosol)
   Genes: Mri1

27. 5-Methylthio-5-deoxy-D-ribulose 1-phosphate dehydratase, EC 4.2.1.109
   5-Methylthio-5-deoxy-D-ribulose 1-phosphate => 2,3-diketo-5-methylthio-1-phosphopentane + H2O  (cytosol)
   Genes: Apip

28. Enolase-phosphatase E1, EC 3.1.3.77
   2,3-diketo-5-methylthio-1-phosphopentane + H2O => 1,2-Dihydroxy-5-(methylthio)pent-1-en-3-one + Phosphate  (cytosol)
   Genes: Enoph1

29. 1;2-dihydroxy-3-keto-5-methylthiopentene dioxygenase, EC 1.13.11.54
   1,2-Dihydroxy-5-(methylthio)pent-1-en-3-one + O2 => 2-keto-4-methylthiobutyrate + Formate + 2 H+  (cytosol)
   Genes: Adi1

30. 2-keto-4-methylthiobutyrate transamination
   2-keto-4-methylthiobutyrate + L-Glutamine + 2 H+ => L-Glutamate + L-Methionine  (cytosol)

31. 2-keto-4-methylthiobutyrate transamination, EC 2.6.1.57, 2.6.1.5
   2-keto-4-methylthiobutyrate + L-Glutamate => 2-Oxoglutarate + L-Methionine  (cytosol)

32. L erythro 4 Hydroxyglutamate2 oxoglutarate aminotransferase, EC 2.6.1.23
   2-Oxoglutarate + L erythro 4 Hydroxyglutamate => 4 Hydroxy 2 oxoglutarate + L-Glutamate  (cytosol)
   Genes: Got1

33. N4-Acetylaminobutanal:NAD+ oxidoreductase (m), EC 1.2.1.3
   H2O + N4 Acetylaminobutanal + NAD+ => 4 Acetamidobutanoate + 2 H+ + NADH  (mitochondria)
   Genes: Aldh1b1 or Aldh4a1 or Aldh2

34. L-Arginine,NADPH:oxygen oxidoreductase (N-(omega)-hydroxyarginine-forming), EC 1.14.13.39
   L-Arginine + H+ + NADPH + O2 => H2O + NADP+ + N-(omega)-Hydroxyarginine  (cytosol)
   Genes: Nos1 or Nos2 or Nos3

35. Nitric Oxide Synthase (NO forming), EC 1.14.13.39
   NADPH + 2 N-(omega)-Hydroxyarginine + 2 O2 => 2 L-Citrulline + 2 H2O + H+ + NADP+ + 2 Nitric oxide  (cytosol)
   Genes: Nos3 or Nos1 or Nos2

36. L-Proline,2-oxoglutarate:oxygen oxidoreductase (4-hydroxylating) (ER), EC 1.14.11.2
   2-Oxoglutarate + O2 + L-Proline => Trans 4 Hydroxy L proline + CO2 + Succinate  (endoplasmic reticulum)
   Genes: (P4ha1 and P4hb) or (P4ha2 and P4hb) or (P4ha3 and P4hb)

37. Diamine transaminase, EC 2.3.1.57
   Acetyl-CoA + Spermine => N1 Acetylspermine + CoA + H+  (cytosol)
   Genes: Sat2 or Sat1

38. N1-acetylspermine oxidase, EC 1.5.3.13, 1.5.3.17
   N1 Acetylspermine + H2O + O2 => 3-acetamidopropanal + Hydrogen peroxide + Spermidine  (cytosol)
   Genes: Smox

39. Spermidine acetyltransferase, EC 2.3.1.57
   Acetyl-CoA + Spermidine => N1-Acetylspermidine + CoA + H+  (cytosol)
   Genes: Sat2 or Sat1

40. N1-acetylspermidine oxidase, EC 1.5.3.13, 1.5.3.17
   N1-Acetylspermidine + H2O + O2 => 3-acetamidopropanal + Hydrogen peroxide + Putrescine  (cytosol)
   Genes: Smox

41. Putrescine acetyltransferase, EC 2.3.1.57
   Acetyl-CoA + Putrescine => N Acetylputrescine + CoA + H+  (cytosol)
   Genes: Sat1 or Sat2

42. N acetylputrescine oxygen oxireductase  deaminating, EC 1.4.3.4
   N Acetylputrescine + H2O + O2 => Hydrogen peroxide + N4 Acetylaminobutanal + Ammonium  (cytosol)
   Genes: LOC100760815 or Maob

43. N4 AcetylaminobutanalNAD oxidoreductase, EC 1.2.1.3
   H2O + N4 Acetylaminobutanal + NAD+ => 4 Acetamidobutanoate + 2 H+ + NADH  (cytosol)
   Genes: LOC100761706 or LOC100768654 or LOC100757658 or LOC100768367 or Aldh7a1 or Aldh9a1 or Aldh1a2

44. Putrescine:oxygen oxidoreductase (deaminating), EC 1.4.3.10, 1.4.3.6, 1.4.3.22
   H2O + O2 + Putrescine => 4-Aminobutanal + Hydrogen peroxide + Ammonium  (cytosol)
   Genes: LOC100771382 or Aoc3 or Aoc2

45. Trans-4-Hydroxy-L-proline:NAD+ 5-oxidoreductase Arginine and proline metabolism EC:1.5.1.2, EC 1.5.1.12
   Trans 4 Hydroxy L proline + NAD+ <=> L 1 Pyrroline 3 hydroxy 5 carboxylate + 2 H+ + NADH  (cytosol)

46. L hydroxyproline reductase  NADP, EC 1.5.1.2, 1.5.1.12
   L 1 Pyrroline 3 hydroxy 5 carboxylate + 2 H+ + NADPH <=> Trans 4 Hydroxy L proline + NADP+  (cytosol)

Genes: Aldh4a1, Amd1, Agmat, LOC100760815, Maob, Adi1, Enoph1, Dao, Hoga1, Got1, Got2, Pycr1, Pycr2, Apip, Mtap, Mri1, LOC100761706, LOC100768654, LOC100757658, LOC100768367, Aldh7a1, Aldh9a1, Aldh1a2, Aldh1b1, Aldh2, Nos1, Nos2, Nos3, Pycr3, Prodh2, Prodh, P4ha1, P4hb, P4ha2, P4ha3, Sat1, Sat2, LOC100771382, Aoc3, Aoc2, Smox

Subsystem: ARGININE AND PROLINE METABOLISM